NUTM2B-AS1 (Homo sapiens): relations recorded in Comparative Toxicogenomics Database

NUTM2B-AS1 is affected by Lactic Acid [PMID 30851411]; aristolochic acid A [PMID 33212167].